RPL29: pathway-derived functional interactions
Reactome functional interaction network. Organism: Homo sapiens.

- RPL29 acts on [catalysis, same complex, shared input] EEF1A1.
- RPL29 acts on [catalysis] EIF2S1, EIF2S2, EIF2S3.
- RPL29 acts on and is acted on by [catalysis, same complex, shared input] FAU, RPL10, RPL10A, RPL11, RPL12, RPL13, RPL13A, RPL14, RPL15, RPL17, RPL18, RPL18A, RPL19, RPL21, RPL22, RPL23, RPL23A, RPL24, RPL26, RPL27, RPL27A, RPL28, RPL3, RPL30, RPL31, RPL32, RPL34, RPL35, RPL35A, RPL36, RPL36A, RPL37, RPL37A, RPL38, RPL39, RPL4, RPL41, RPL5, RPL6, RPL7, RPL7A, RPL8, RPL9, RPLP0, RPLP1, RPLP2, RPS10, RPS11, RPS12, RPS13, RPS14, RPS15, RPS15A, RPS16, RPS17, RPS18, RPS19, RPS2, RPS20, RPS21, RPS23, RPS24, RPS25, RPS26, RPS27, RPS27A, RPS28, RPS29, RPS3, RPS3A, RPS4X, RPS4Y1, RPS5, RPS6, RPS7, RPS8, RPS9, RPSA, UBA52.
- RPL29 is acted on by [activation] DNAJC3, GRSF1.
- RPL29 is acted on by [catalysis, same complex, shared input] SECISBP2.
- RPL29 is acted on by [catalysis] SEC11A, SEC11C, SPCS1, SPCS2, SPCS3.
- RPL29 is functionally linked, without direction, to [same complex, shared input] CASC3, DDOST, EEFSEC, EIF4A3, EIF4G1, EIF5B, ETF1, GSPT1, GSPT2, IMPACT, MAGOH, MAGOHB, NCBP1, NCBP2, PABPC1, PPP2CA, PPP2R1A, PPP2R2A, RBM8A, RNPS1, RPN1, RPN2, SEC61B, SEC61G, SMG1, SMG5, SMG6, SMG7, SMG8, SMG9, SRP14, SRP19, SRP54, SRP68, SRP72, SRP9, SRPRA, SRPRB, SSR1, SSR2, SSR3, SSR4, TRAM1, UPF1, UPF2, UPF3A, UPF3B.
- RPL29 is functionally linked, without direction, to [same complex] EIF2AK4, GCN1.
- RPL29 is functionally linked, without direction, to [shared input] DCP1A, EEF2, EIF1AX, PNRC2.